Reaction: sn-glycero-3-phospho-(1'-rac-glycerol) + H(+) + tetradecanoate = 2-tetradecanoyl-sn-glycero-3-phospho-(1'-sn-glycerol) + H2O
Mass and charge balanced.
Compounds:
- sn-glycero-3-phospho-(1'-rac-glycerol) (MNXM1106891; chebi:84515), C6H14O8P, charge -1, SMILES O=P([O-])(OCC(O)CO)OC[C@H](O)CO
- H(+) (MNXM1; mnx:PROTON), H, charge 1, SMILES [H+]
- tetradecanoate (MNXM314; chebi:30807), C14H27O2, charge -1, SMILES CCCCCCCCCCCCCC(=O)[O-]
- 2-tetradecanoyl-sn-glycero-3-phospho-(1'-sn-glycerol) (MNXM34739; slm:000046424), C20H40O9P, charge -1, SMILES CCCCCCCCCCCCCC(=O)O[C@H](CO)COP(=O)([O-])OC[C@@H](O)CO
- H2O (WATER; mnx:WATER), H2O, charge 0, SMILES [H]O[H]

The same reaction in each source database:
- BiGG: Glycerophosphoglycerol + H+ + Tetradecanoate (n-C14:0) = 2-Acyl-sn-glycero-3-phosphoglycerol (n-C14:0) + H2O H2O
- VMH: Water + 2-Acyl-sn-glycero-3-phosphoglycerol (n-C14:0) => h + tetradecanoate (n-C14:0) + Glycerophosphoglycerol

Names: Lysophospholipase L2 (2-acylglycerophosphoglycerol, n-C14:0)

Source identifiers: BiGG LPLIPAL2G140, VMH LPLIPAL2G140
MetaNetX MNXR101191
